RHEA:35235: tetracycline(in) + H(+)(out) = tetracycline(out) + H(+)(in)

Participants:
- tetracycline [tetracycline zwitterion] (inside): CHEBI:77932; formula C22H24N2O8, charge 0; SMILES C[NH+](C)[C@@H]1C([O-])=C(C(N)=O)C(=O)[C@@]2(O)C(O)=C3C(=O)c4c(O)cccc4[C@@](C)(O)[C@H]3C[C@@H]12
- H(+) [hydron] (outside): CHEBI:15378; formula H, charge 1; SMILES [H+]
- tetracycline [tetracycline zwitterion] (outside): CHEBI:77932; formula C22H24N2O8, charge 0; SMILES C[NH+](C)[C@@H]1C([O-])=C(C(N)=O)C(=O)[C@@]2(O)C(O)=C3C(=O)c4c(O)cccc4[C@@](C)(O)[C@H]3C[C@@H]12
- H(+) [hydron] (inside): CHEBI:15378; formula H, charge 1; SMILES [H+]
Reaction SMILES (left to right): [H][C@]12C[C@@]3([H])[C@H]([NH+](C)C)C([O-])=C(C(N)=O)C(=O)[C@@]3(O)/C(O)=C\1C(=O)C1=C(O)C=CC=C1[C@@]2(C)O.[H+]>>[H][C@]12C[C@@]3([H])[C@H]([NH+](C)C)C([O-])=C(C(N)=O)C(=O)[C@@]3(O)/C(O)=C\1C(=O)C1=C(O)C=CC=C1[C@@]2(C)O.[H+]
Status: approved, transport across a membrane, chemically balanced.

Literature: PMID:13129936, PMID:20212112
